# Ethanol to CYP-mediated metabolism
KEGG network element N01406, Homo sapiens
Type: Env factor

## Definition
Ethanol -- CYP2E1 -> (superoxide,OH,H2O2)

## Steps
Step 1: Ethanol is converted or moved to (superoxide,OH,H2O2) (Superoxide, Hydroxyl radical, Hydrogen peroxide) by CYP2E1.

## Perturbants
* C00469 (Ethanol)  Ethanol

## Metabolites
* Superoxide (C00704)
* Hydroxyl radical (C16844)
* Hydrogen peroxide (C00027)

## Genes
* CYP2E1; cytochrome P450 family 2 subfamily E member 1 (GeneID 1571)

## Network maps
* CYP-mediated ROS formation (cancer) (nt06251)

## Pathways
* Chemical carcinogenesis - reactive oxygen species (hsa05208)

## Diseases
* Hepatocellular carcinoma (H00048)

## References
* McKillop IH and Schrum LW. Role of alcohol in liver carcinogenesis. Semin Liver Dis 29:222-32 (2009) doi:10.1055/s-0029-1214377
* Lu Y and Cederbaum AI. CYP2E1 and oxidative liver injury by alcohol. Free Radic Biol Med 44:723-38 (2008) doi:10.1016/j.freeradbiomed.2007.11.004
* Na HK and Lee JY. Molecular Basis of Alcohol-Related Gastric and Colon Cancer. Int J Mol Sci 18:E1116 (2017) doi:10.3390/ijms18061116
* Lieber CS. Alcoholic fatty liver: its pathogenesis and mechanism of progression to inflammation and fibrosis. Alcohol 34:9-19 (2004) doi:10.1016/j.alcohol.2004.07.008
